Organism: Streptococcus agalactiae serotype V (strain ATCC BAA-611 / 2603 V/R)

Sub-pathway: GMP from guanine
Step 1 of 1: Hypoxanthine-guanine phosphoribosyltransferase, gene hpt (SAG0015), UniProt Q8E2H3, EC 2.4.2.8
  hypoxanthine + 5-phospho-alpha-D-ribose 1-diphosphate => IMP + diphosphate [RHEA:17973]
  guanine + 5-phospho-alpha-D-ribose 1-diphosphate => GMP + diphosphate [RHEA:25424]
  Cofactors: Mg(2+)
  Location: Cytoplasm
  Evidence for the pathway: by similarity

Pathway: GMP biosynthesis via salvage pathway (purine metabolism) in Streptococcus agalactiae serotype V (strain ATCC BAA-611 / 2603 V/R).
